Organism: Homo sapiens
Source: DisGeNet, disease

Members (7):
- CFTR, HNMT, HRH1, IL4, NPY, TBXA2R, VIP

Category: Rhinitis